Organism: Homo sapiens

Regulation collected from pathway and interaction resources:
- AR (Androgen receptor) regulates transcription of [this gene product] [HTRIdb; PMID 20610535]

Target: NEXN-AS1
Identifier: Q8NBZ9
Protein name: Putative uncharacterized protein NEXN-AS1